# probable amino acid permease (PA0789)

Organism: Pseudomonas aeruginosa PAO1
Location: Cytoplasmic Membrane
General function: transmembrane transport, transport, amino acid transmembrane transport, amino acid transport
Specific function: amino acid transmembrane transporter activity